ADP-L-glycero-beta-D-manno-heptose biosynthesis in Helicobacter pylori (strain ATCC 700392 / 26695) (Campylobacter pylori)

Class: Nucleotide-sugar biosynthesis

Sub-pathway: ADP-L-glycero-beta-D-manno-heptose from D-glycero-beta-D-manno-heptose 7-phosphate
Step 1 of 4: Bifunctional protein HldE, gene hldE (HP_0858), UniProt O25529, EC 2.7.1.167, 2.7.7.70
  D-glycero-beta-D-manno-heptose 7-phosphate + ATP = D-glycero-beta-D-manno-heptose 1,7-bisphosphate + ADP + H(+) [RHEA:27473]
  D-glycero-beta-D-manno-heptose 1-phosphate + ATP + H(+) = ADP-D-glycero-beta-D-manno-heptose + diphosphate [RHEA:27465]
  Function: Catalyzes the phosphorylation of D-glycero-D-manno-heptose 7-phosphate at the C-1 position to selectively form D-glycero-beta-D-manno-heptose-1,7-bisphosphate.
  Function: Catalyzes the ADP transfer from ATP to D-glycero-beta-D-manno-heptose 1-phosphate, yielding ADP-D-glycero-beta-D-manno-heptose.
  Evidence for the pathway: by sequence model
Step 2 of 4: D-glycero-beta-D-manno-heptose-1,7-bisphosphate 7-phosphatase, gene gmhB (HP_0860), UniProt O25531, EC 3.1.3.82
  D-glycero-beta-D-manno-heptose 1,7-bisphosphate + H2O = D-glycero-beta-D-manno-heptose 1-phosphate + phosphate [RHEA:28518]
  Cofactors: Mg(2+), Zn(2+)
  Location: Cytoplasm
  Function: Converts the D-glycero-beta-D-manno-heptose 1,7-bisphosphate intermediate into D-glycero-beta-D-manno-heptose 1-phosphate by removing the phosphate group at the C-7 position.
Step 3 of 4: Bifunctional protein HldE, gene hldE (HP_0858), UniProt O25529, EC 2.7.1.167, 2.7.7.70
  D-glycero-beta-D-manno-heptose 7-phosphate + ATP = D-glycero-beta-D-manno-heptose 1,7-bisphosphate + ADP + H(+) [RHEA:27473]
  D-glycero-beta-D-manno-heptose 1-phosphate + ATP + H(+) = ADP-D-glycero-beta-D-manno-heptose + diphosphate [RHEA:27465]
  Function: Catalyzes the phosphorylation of D-glycero-D-manno-heptose 7-phosphate at the C-1 position to selectively form D-glycero-beta-D-manno-heptose-1,7-bisphosphate.
  Function: Catalyzes the ADP transfer from ATP to D-glycero-beta-D-manno-heptose 1-phosphate, yielding ADP-D-glycero-beta-D-manno-heptose.
  Evidence for the pathway: by sequence model
